asparagine biosynthesis I

Organism: Homo sapiens
Source: HumanCyc (Pathway Commons 12) ASPARAGINE-BIOSYNTHESIS

In humans, asn is biosynthesized from asp by cplx-7338 using gln as an amino group donor.
Evidence (PubMed): 23163

Steps:

Step 1: L-glutamine + L-aspartate + ATP + H2O = L-glutamate + L-asparagine + AMP + diphosphate + H+
Inputs: ATP + asp + H2O + gln
Outputs: diphosphate + glt + H+ + asn + AMP
Location: cytosol
Catalyst: Asparagine synthetase [glutamine-hydrolyzing] (ASNS) (EC 6.3.5.4)

Members (1): ASNS